HS3ST3B1: pathway-derived functional interactions
Reactome functional interaction network. Organism: Homo sapiens.

- HS3ST3B1 acts on [catalysis] AGRN, GPC1, GPC2, GPC3, GPC4, GPC5, GPC6, HSPG2, SDC1, SDC2, SDC3, SDC4.